Milrinone
Canis lupus familiaris, Comparative Toxicogenomics Database, MeSH D020105

Effects on cell and tissue processes:
- Milrinone results in increased regulation of heart rate, in Heart (PMID 2767134)
